OR5AC2 (olfactory receptor, family 5, subfamily AC, member 2)
Signalling relations curated in SPIKE. Organism: Homo sapiens.

Member of: Olfactory receptors-F5 (family)